Reaction class: C1c-C6a:C5a+N1b+*+*-*+*+O6a+O6a:C1b-C1b; C4a-C6a:*-O6a:C1b+O4a-C1b+O6a; S2a-S4a:*-O3c:C1b+C1b-C1b+C1b
KEGG reaction class RC02511 (atom-type changes at the reaction centre, the different atoms and the matched atoms)

[Substrate-product pairs]
  S-(Formylmethyl)glutathione / Thiodiacetic acid sulfoxide

[Reactions]
  S-(Formylmethyl)glutathione <=> Thiodiacetic acid sulfoxide (R07115)
